# 3-deoxy-D-manno-octulosonate 8-phosphate phosphatase (kdsC, b3198, UniProt P0ABZ4); also called KDO 8-P phosphatase

Organism: Escherichia coli K-12 MG1655
EC: 3.1.3.45
Location: Cytoplasmic
General function: Involved in 3-deoxy-manno-octulosonate-8-phosphatase activity
Specific function: Catalyzes the hydrolysis of KDO 8-P to KDO and inorganic phosphate

## Reactions
3-deoxy-D-manno-octulosonate 8-phosphate + Water + 3-Deoxy-D-manno-octulosonate 8-phosphate => Phosphate + 3-deoxy-D-manno-octulosonate + 3-Deoxy-D-manno-octulosonate

## Pathways
Lipopolysaccharide biosynthesis (PW000831); lipopolysaccharide biosynthesis II (PW001905); lipopolysaccharide biosynthesis III (PW002059)

## Metabolites
3-Deoxy-D-manno-octulosonate; 3-Deoxy-D-manno-octulosonate 8-phosphate; Inorganic phosphate; Phosphate; Water

## Gene Ontology
Function: 3-deoxy-manno-octulosonate-8-phosphatase activity; catalytic activity; hydrolase activity; hydrolase activity, acting on ester bonds; phosphatase activity; phosphoric ester hydrolase activity
Process: lipid biosynthetic process; lipid metabolic process; lipopolysaccharide biosynthetic process; metabolic process; primary metabolic process

## References
PMID 9278503, PMID 16738553, PMID 12639950